Organism: Homo sapiens
Source: Phospho.ELM

Substrates and sites (70):
- PRDX1 (peroxiredoxin 1): T90 SHFCHLAWVNTPKKQGGLGPM; PMID 11986303
- RAB5B (RAB5B, member RAS oncogene family): S123 TWVKELQRQASPSIVIALAGN; PMID 10403367
- KIF22 (kinesin family member 22): T463 QGSQGAPLLSTPKRERMVLMK; PMID 12727876
- CDC23 (cell division cycle 23): T556 QILQLRNQGETPTTEVPAPFF; T576 FLPASLSANNTPTRRVSPLNL; PMID 14657031
- FANCG (FA complementation group G): S387 SSEPRFSPPPSPPGPCMPEVF; PMID 15367677
- NPM1 (nucleophosmin 1): T199 KAPVKKSIRDTPAKNAQKSNQ; T234 GQESFKKQEKTPKTPKGPSSV; T237 SFKKQEKTPKTPKGPSSVEDI; PMID 12058066, 15190079, 14670079
- PPP1CA (protein phosphatase 1 catalytic subunit alpha): T320 SGLNPGGRPITPPRNSAKAKK; PMID 9122166
- EPN1 (epsin 1): S357 APAFSDPWGGSPAKPSTNGTT; PMID 10764745
- SIRT2 (sirtuin 2): S368 AGVPNPSTSASPKKSPPPAKD; PMID 17488717
- PTPN1 (protein tyrosine phosphatase non-receptor type 1): S386 GGSLRGAQAASPAKGEPSLPE; PMID 8491187
- RPA2 (replication protein A2): S23 SYGGAGGYTQSPGGFGSPAPS; S29 GYTQSPGGFGSPAPSQAEKKS; PMID 9295339, 9139719
- ORC1 (origin recognition complex subunit 1): S258 SQQTSCASLDSPGRIKRKVAF; S273 KRKVAFSEITSPSKRSQPDKL; T375 EAKAQNEATSTPHRIRRKSSV; PMID 11931757
- ENSP00000347528: T757 EEGTQGHPDGTPPKLDTANGT; PMID 12450396
- CASP9 (caspase 9): T125 IRKPEVLRPETPRPVDIGSGG; PMID 17466630
- TOP2A (DNA topoisomerase II alpha): S1213 KKTQMAEVLPSPRGQRVIPRI; S1247 KKIKNENTEGSPQEDGVELEG; S1354 DDEDFVPSDASPPKTKTSPKL; S1361 SDASPPKTKTSPKLSNKELKP; S1393 DVKGSVPLSSSPPATHFPDET; PMID 7635160
- MAP2K1 (mitogen-activated protein kinase kinase 1): T286 GCQVEGDAAETPPRPRTPGRP; PMID 11684694
- FOXM1 (forkhead box M1): T596 PIKETLPISSTPSKSVLPRTP; PMID 15024056
- CUX1 (cut like homeobox 1): S1237 SVGTEYSQGASPQPQHQLKKP; S1270 KRAYQQKPYPSPKTIEDLATQ; PMID 11584018
- PTHLH (parathyroid hormone like hormone): T108 DDEGRYLTQETNKVETYKEQP; PMID 10373465
- CEP55 (centrosomal protein 55): S425 ETENREKVAASPKSPTAALNE; S428 NREKVAASPKSPTAALNESLV; PMID 16198290
- HMGA2 (high mobility group AT-hook 2): S44 KQQQEPTGEPSPKRPRGRPKG; S59 RGRPKGSKNKSPSKAAQKKAE; PMID 10636877
- BIRC5 (baculoviral IAP repeat containing 5): T34 NWPFLEGCACTPERMAEAGFI; PMID 11861764, 11069302
- GOLGA2 (golgin A2): S25 KKLREYQQRNSPGVPTGAKKK; PMID 9753325
- TSC1 (TSC complex subunit 1): T417 VHISLPQATVTPPRKEERMDS; S584 TSLETSIFTPSPCKIPPPTRV; T1047 GSSSSSSELSTPEKPPHQRAG; PMID 14551205
- UBE2A (ubiquitin conjugating enzyme E2 A): S120 QSLLDEPNPNSPANSQAAQLY; PMID 11953320
- KHDRBS1 (KH RNA binding domain containing, signal transduction associated 1): T317 GPPRGALVRGTPVRGAITRGA; PMID 9315091
- RRM2 (ribonucleotide reductase regulatory subunit M2): S20 PITDPQQLQLSPLKGLSLVDK; PMID 9990288
- DDX3X (DEAD-box helicase 3 X-linked): T204 NIELTRYTRPTPVQKHAIPII; T323 LERGCHLLVATPGRLVDMMER; PMID 16280325
- MYOD1 (myogenic differentiation 1): S5 MELLSPPLRDVDLTA; S200 EHYSGDSDASSPRSNCSDGMM; PMID 14749395
- IREB2 (iron responsive element binding protein 2): S157 GGDLQKAGKLSPLKVQPKKLP; PMID 18574241
- HMGA1 (high mobility group AT-hook 1): T53 GSQKEPSEVPTPKRPRGRPKG; T78 GAAKTRKTTTTPGRKPRGRPK; PMID 1939057
- MAP4 (microtubule associated protein 4): S696 TTPPNKELPPSPEKKTKPLAT; S787 ADAKAPEKRASPSKPASAPAS; PMID 9398320
- CDC25A (cell division cycle 25A): S18 PHRRRLLFACSPPPASQPVVK; S116 HSLPQKLLGCSPALKRSHSDS; PMID 12411508
- LATS1 (large tumor suppressor kinase 1): S613 GDKEKKQITTSPITVRKNKKD; PMID 12372621
- RANGAP1 (Ran GTPase activating protein 1): T409 QQRGQGEKSATPSRKILDPNT; PMID 15037602
- CSNK2A1 (casein kinase 2 alpha 1): T344 MGSSSMPGGSTPVSSANMMSG; T360 NMMSGISSVPTPSPLGPLAGS; S362 MSGISSVPTPSPLGPLAGSPV; S370 TPSPLGPLAGSPVIAAANPLG; PMID 7592773
- UBA1 (ubiquitin like modifier activating enzyme 1): S4 MSSSPLSKKRRVSG; S835 RLEELKATLPSPDKLPGFKMY; PMID 7673335, 7724583
- CHEK1 (checkpoint kinase 1): S301 SKHIQSNLDFSPVNSASSEEN; PMID 16629900
- ESPL1 (extra spindle pole bodies like 1, separase): S1126 PGPIAPSTNSSPVLKTKPQPI; PMID 11747808
- E2F1 (E2F transcription factor 1): S332 NRATDSATIVSPPPSSPPSSL; S337 SATIVSPPPSSPPSSLTTDPS; PMID 8087847
- RAP1GAP (RAP1 GTPase activating protein): S484 AGISLIVPGKSPTRKKSGPFG; PMID 1406653
- LBR (lamin B receptor): S71 RQRKGGSTSSSPSRRRGSRSR; PMID 14718546
- WEE1 (WEE1 G2 checkpoint kinase): S123 SWEEEGFGSSSPVKSPAAPYF; PMID 15070733, 16085715
- SYN3 (synapsin III): S470 RLSPQGQQPLSPQSGSPQQQR; PMID 14732590
- VIM (vimentin): S56 PSTSRSLYASSPGGVYATRSS; PMID 7983050
- PTTG1 (PTTG1 regulator of sister chromatid separation, securin): S165 LEKLFQLGPPSPVKMPSPPWE; PMID 10656688
- ANAPC1 (anaphase promoting complex subunit 1): T291 VVLKFSEQGGTPQNVATSSSL; S355 SNMAALSRAHSPALGVHSFSG; S377 QRFNISSHNQSPKRHSISHSP; T530 TMSNTMPRPSTPLDGVSTPKP; T537 RPSTPLDGVSTPKPLSKLLGS; S555 LGSLDEVVLLSPVPELRDSSK; S688 TRNFDFEGSLSPVIAPKKARP; PMID 14657031
- FEN1 (flap structure-specific endonuclease 1): S187 TEDMDCLTFGSPVLMRHLTAS; PMID 12853968
- TK1 (thymidine kinase 1): S13 CINLPTVLPGSPSKTRGQIQV; PMID 9575153
- PLEC (plectin): T4539 YLTGGLIEPDTPGRVPLDEAL; PMID 8626512
- RPTOR (regulatory associated protein of MTOR complex 1): S696 IEEEKNYALPSPATTEGGSLT; T706 SPATTEGGSLTPVRDSPCTPR; PMID 20169205
- KRT8 (keratin 8): S432 GLSSAYGGLTSPGLSYSLGSS; PMID 9524113, 9054461
- CDC27 (cell division cycle 27): T205 HRQPETVLTETPQDTIELNRL; T289 TPSFGILPLETPSPGDGSYLQ; T343 FSQSGNSREVTPILAQTQSSG; S364 PQTSTTPQVLSPTITSPPNAL; T446 IISEGKISTITPQIQAFNLQK; PMID 14657031
- CSNK2B (casein kinase 2 beta): S209 LQLQAASNFKSPVKTIR; PMID 7578274, 1939094, 12551973
- PTPN2 (protein tyrosine phosphatase non-receptor type 2): S304 KEDLSPAFDHSPNKIMTEKYN; PMID 15030318
- PITPNM1 (phosphatidylinositol transfer protein membrane associated 1): T287 EARSAASNTGTPDGPEAPPGP; S382 NSNDFIDAFASPVEAEGTPEP; PMID 15125835
- PIK3C2A (phosphatidylinositol-4-phosphate 3-kinase catalytic subunit type 2 alpha): S259 TDSKVSNLQVSPKSEDISKFD; PMID 12719431
- CDC25C (cell division cycle 25C): T48 SFTVCPDVPRTPVGKFLGDSA; T67 SANLSILSGGTPKRCLDLSNL; S122 MNHDQHLMKCSPAQLLCSTPN; T130 KCSPAQLLCSTPNGLDRGHRK; S168 LVDSEMKYLGSPITTVPKLDK; S214 AKVSRSGLYRSPSMPENLNRP; PMID 8119945
- NSFL1C (NSFL1 cofactor): S140 GAVAVERVTKSPGETSKPRPF; PMID 12810701
- PBK (PDZ binding kinase): T9 MEGISNFKTPSKLSEKKKS; PMID 15541388
- APLP2 (amyloid beta precursor like protein 2): T736 HGIVEVDPMLTPEERHLNKMQ; PMID 9109675
- MPLKIP (M-phase specific PLK1 interacting protein): S93 PGGYPGSYSRSPAGSQQQFGY; S104 PAGSQQQFGYSPGQQQTHPQG; T120 THPQGSPRTSTPFGSGRVREK; PMID 17310276
- EGFR (epidermal growth factor receptor): S1026 YLIPQQGFFSSPSTSRTPLLS; PMID 8360196
- KAT5 (lysine acetyltransferase 5): S90 KNGLPGSRPGSPEREVPASAQ; PMID 12468530
- KIF11 (kinesin family member 11): T926 DLKLDIPTGTTPQRKSYLYPS; PMID 9235942, 8548803
- SREBF1 (sterol regulatory element binding transcription factor 1): S439 PSDAGSPFQSSPLSLGSRGSG; PMID 16880739
- CDC25B (cell division cycle 25B): S160 QSMPVRLLGHSPVLRNITNSQ; PMID 12107172
- ECT2 (epithelial cell transforming 2): T342 KKSVSMLSLNTPNSNRKRRRL; T413 KSCTKSSKSSTPVPSKQSARW; T815 KVTRAFSFSKTPKRALRRALM; PMID 16170345, 16247472
- RAD9A (RAD9 checkpoint clamp component A): S277 DTDSHSQDLGSPERHQPVPQL; T292 QPVPQLQAHSTPHPDDFANDD; S328 GSRVLPSISLSPGPQPPKSPG; S336 SLSPGPQPPKSPGPHSEEEDE; T355 DEAEPSTVPGTPPPKKFRSLF; PMID 12734188
- RPS6KB1 (ribosomal protein S6 kinase B1): S394 SKFTRQTPVDSPDDSTLSESA; S434 EKFSFEPKIRSPRRFIGSPRT; T444 SPRRFIGSPRTPVSPVKFSPG; S447 RFIGSPRTPVSPVKFSPGDFW; PMID 12586835, 11914378

Kinase or kinase group: CDK1 (cyclin dependent kinase 1)
